TRPV4 (transient receptor potential cation channel, subfamily V, member 4)
Signalling relations curated in SPIKE. Organism: Homo sapiens.

- Interacts with: TRPV4 [PMID 16293632]; TRPV4 [PMID 16293632]; FYN (IP) [PMID 16713569]; CANX (Y2H) [PMID 17145710]; CIP2A [PMID 16293632]